Reaction: O2 + delta1-Piperideine-2-carboxylate <-> H2O2 + Picolinic acid (SABIO-RK)
MetaNetX Reaction: MNXR132789

Streptomyces tendae: With oxygen as acceptor (EC 1.5.3), nikD (Q9X9P9). Source: Nikkomycin biosynthesis: formation of a 4-electron oxidation product during turnover of NikD with its physiological substrate (PMID 15248773).
  O2 + delta1-Piperideine-2-carboxylate => H2O2 + Picolinic acid; recombinant; pH 8, 25 °C; kcat 1.2 ± 0.03333 s^-1, concentration(delta1-Piperideine-2-carboxylate) 2.5e-06 to 5e-05 M, Km(delta1-Piperideine-2-carboxylate) 2.9e-06 ± 3e-07 M, kcat 0.6167 ± 0.015 s^-1, Km(delta1-Piperideine-2-carboxylate) 7.2e-06 ± 6e-07 M